# Juvenile primary lateral sclerosis
KEGG disease H00970
Category: Neurodegenerative disease

Juvenile primary lateral sclerosis (JPLS) is a very rare progressive paralytic disorder characterized by increasing weakness and stiffness of muscles in the arms, legs and face. Although primary lateral sclerosis  is a sporadic disorder of adult middle age, this disease is also observed in children as JPLS. JPLS arises from dysfunction of the upper motoneurons and the causative gene is ALS2.

Genes
ALS2 (alsin Rho guanine nucleotide exchange factor ALS2)

Classification
Human diseases in ICD-11 classification > 08 Diseases of the nervous system > Motor neuron diseases or related disorders > 8B60  Motor neuron disease

Cross-references
ICD-11: 8B60.4
MeSH: C536416
OMIM: 606353

References
Panzeri C et al. The first ALS2 missense mutation associated with JPLS reveals new aspects of alsin biological function. Brain 129:1710-9 (2006) doi:10.1093/brain/awl104
Hadano S et al. Molecular and cellular function of ALS2/alsin: implication of membrane dynamics in neuronal development and degeneration. Neurochem Int 51:74-84 (2007) doi:10.1016/j.neuint.2007.04.010
Grunnet ML et al. Primary lateral sclerosis in a child. Neurology 39:1530-2 (1989) PMID:2812336
Gascon GG et al. Familial childhood primary lateral sclerosis with associated gaze paresis. Neuropediatrics 26:313-9 (1995) PMID:8719747
